dmxl2 (ZFIN:ZDB-GENE-031007-6)
GO-CAM causal activity model. Organism: Danio rerio.

Annotated activities:
- dmxl2 acts causally upstream of or within regulation of endocytosis [mutant phenotype: PMID 24802872]
- dmxl2 acts causally upstream of or within neural crest cell migration [mutant phenotype: PMID 24802872]
- dmxl2 acts causally upstream of or within regulation of synaptic vesicle lumen acidification [mutant phenotype: PMID 22875945]
- dmxl2 acts causally upstream of or within positive regulation of canonical Wnt signaling pathway [mutant phenotype: PMID 24802872]